Otoa (MGI:MGI:2149209)
Organism: Mus musculus
Type: Gene Ontology causal activity model

Annotated activities:
- Otoa acts causally upstream of or within sensory perception of sound [mutant phenotype: PMID 23129639]
- Otoa acts causally upstream of or within cell-matrix adhesion (occurs in spiral limbus) [mutant phenotype: PMID 23129639]
- Otoa has no recorded molecular function [no data found: GO_REF:0000015]
- Otoa acts causally upstream of or within transmission of nerve impulse [mutant phenotype: PMID 23129639]
Other statements:
- Otoa (located in apical plasma membrane (part of inner ear)) [direct assay: PMID 11972037]